Relations of Homo sapiens LSMEM2 in Comparative Toxicogenomics Database, through Pathway Commons

LSMEM2 is affected by 17beta-estradiol [PMID 31614463]; aristolochic acid A [PMID 33212167]; doxorubicin [PMID 29803840]; ethylparaben [PMID 37690743]; sodium arsenite [PMID 34032870]; sunitinib [PMID 31533062]; valproic acid [PMID 29154799].